Fatty acid degradation
Source: KEGG, through Pathway Commons. Organism: Homo sapiens.
Linked maps: Alanine and aspartate metabolism; Citrate cycle (TCA cycle); Fatty acid elongation; Glycerolipid metabolism; Synthesis and degradation of ketone bodies
The pairs below are inferred automatically from reactions and complexes. Any citations are for those, not for the pair itself.

Binary relations derived from the pathway's reactions:
- ACAA2 catalyses a step that precedes the step catalysed by ACADL [PMID 1047780, 4721607, 7775433, 7923814, 8241273, 8973539 and 7 more]; ACADM [PMID 1047780, 1730577, 1912723, 2565344, 3035565, 7318031 and 23 more]; ACADSB [PMID 1047780, 2565344, 3035565, 7698750, 7923814, 8276399 and 12 more]; ACADS [PMID 2565344, 3035565, 7649996, 7698750, 7775433, 7923814 and 15 more]; ACAT1 [PMID 676035, 3709573, 4721607, 7649996, 7775433, 7923814 and 14 more]; ACOX1 [PMID 1047780, 7775433, 7923814, 8973539, 9568246, 9920399 and 7 more]; ACOX3 [PMID 18371312]; ACSL4 [PMID 7649996, 7775433, 7923814, 8584017, 9469587, 9568246 and 11 more]; CPT1A, CPT1B, CPT1C; CPT2 [PMID 1528846, 1988962, 4721607, 7649996, 7711730, 7775433 and 14 more]; MECR [PMID 4452359, 6137188, 7567999, 7834997, 8962082, 11750882].
- ACADL catalyses a step that precedes the step catalysed by ACAA2 [PMID 1047780, 4721607, 7775433, 7923814, 8241273, 8973539 and 9 more]; ACADM [PMID 1047780, 1730577, 1912723, 2565344, 3035565, 7318031 and 15 more]; ACADSB [PMID 1047780, 2565344, 3035565, 7698750, 8276399, 8973539 and 9 more]; ACADS [PMID 1047780, 2565344, 3035565, 7698750, 8276399, 8973539 and 10 more]; ACADVL [PMID 1047780, 8973539, 9469587, 9510849, 9819701, 10407780 and 7 more]; ACOX1 [PMID 1047780, 7775433, 8973539, 9469587, 9819701, 10407780 and 3 more]; ACOX3, CPT1A, CPT1B, CPT1C, CPT2, MECR; ACSL4 [PMID 1047780, 8973539, 9784915, 10407780, 10479480, 10675551 and 3 more]; ECHS1 [PMID 1047780, 1540149, 1730577, 1912723, 7318031, 7775433 and 13 more]; GCDH [PMID 1047780, 8973539, 9469587, 9819701, 10407780, 11135616 and 1 more].
- ACADM catalyses a step that precedes the step catalysed by ACAA2 [PMID 1047780, 2565344, 3035565, 3597357, 4062874, 7649996 and 16 more]; ACADL [PMID 1047780, 8973539, 9469587, 9819701, 10407780, 11135616 and 1 more]; ACADSB [PMID 1047780, 2565344, 3035565, 7698750, 8276399, 8973539 and 10 more]; ACADS [PMID 1047780, 2565344, 3035565, 7698750, 8276399, 8973539 and 9 more]; ACADVL [PMID 1047780, 2565344, 3035565, 8973539, 9469587, 9510849 and 8 more]; ACAT1 [PMID 676035, 2565344, 3035565, 9819701, 20195903, 20490924]; ACOX1 [PMID 1047780, 7775433, 8973539, 9469587, 9819701, 10407780 and 2 more]; ACOX3, CPT1A, CPT1B, CPT1C; ACSL4 [PMID 1047780, 8973539, 9784915, 10479480, 11135616]; CPT2 [PMID 20195903, 20490924]; ECHS1 [PMID 1047780, 2565344, 3035565, 3597357, 7558027, 7698750 and 19 more]; GCDH [PMID 1047780, 8973539, 9469587, 9819701, 10407780, 11135616]; MECR [PMID 3597357, 12654921, 13295225, 18479707].
- ACADS catalyses a step that precedes the step catalysed by ACAA2 [PMID 2565344, 3035565, 3597357, 4062874, 7649996, 7775433 and 13 more]; ACADL, ACOX3, GCDH, MECR; ACADM [PMID 2565344, 3035565, 7698750, 8276399, 12359132, 12359260 and 3 more]; ACADSB [PMID 2565344, 3035565, 7698750, 8276399, 12359132, 12359260 and 1 more]; ACADVL [PMID 2565344, 3035565, 9510849, 11751554, 20195903, 20490924]; ACAT1 [PMID 676035, 2565344, 3035565, 20195903, 20490924]; ACOX1 [PMID 7775433, 10407780]; ECHS1 [PMID 2565344, 3035565, 3597357, 7558027, 7698750, 8276399 and 9 more].
- ACADSB catalyses a step that precedes the step catalysed by ACAA2 [PMID 1047780, 7923814, 8973539, 9469587, 9568246, 9819701 and 5 more]; ACADL, ACOX1 [PMID 1047780, 8973539, 9469587, 9819701, 10407780, 11135616 and 1 more]; ACADM [PMID 1047780, 1730577, 1912723, 2565344, 3035565, 7318031 and 14 more]; ACADS [PMID 1047780, 2565344, 3035565, 7698750, 8276399, 8973539 and 9 more]; ACADVL [PMID 1047780, 8973539, 9469587, 9510849, 9819701, 10407780 and 6 more]; ACAT1, ACOX3, MECR; ECHS1 [PMID 1047780, 1730577, 1912723, 1988037, 2112956, 2565344 and 21 more]; GCDH [PMID 1047780, 8973539, 9469587, 9819701, 10407780, 11135616].
- ACADVL catalyses a step that precedes the step catalysed by ACADL, ACADSB, ACOX1, ACOX3, ACSL4, CPT1A, CPT1B, CPT1C, CPT2, GCDH, MECR; ACADM [PMID 1730577, 2565344, 20195903, 20490924]; ACADS [PMID 2565344, 20195903, 20490924]; ECHS1 [PMID 1730577, 20195903, 20490924].
- ACAT1 catalyses a step that precedes the step catalysed by ACAA2 [PMID 676035, 3597357, 3709573, 4062874, 4721607, 7649996 and 17 more]; ACADM [PMID 676035, 2565344, 3035565, 7698750, 8276399, 9819701 and 5 more]; ACADSB [PMID 676035, 2565344, 3035565, 7698750, 8276399, 12359132 and 2 more]; ACADS [PMID 676035, 2565344, 3035565, 7698750, 8276399, 12359132 and 4 more]; ACOX3; ACSL4 [PMID 676035, 8584017, 9784915, 10479480, 10675551, 11707336]; CPT1A [PMID 9691089, 17371050]; CPT1B [PMID 9344464, 17371050]; CPT1C [PMID 17371050]; CPT2 [PMID 676035, 1528846, 1988962, 7711730, 11274214, 17371050 and 2 more].
- ACOX1 catalyses a step that precedes the step catalysed by ACAA2 [PMID 1047780, 7775433, 7923814, 8973539, 9568246, 9920399 and 5 more]; ACADL [PMID 1047780, 7775433, 8973539, 9469587, 9819701, 10407780 and 3 more]; ACADM [PMID 1047780, 1730577, 1912723, 2565344, 3035565, 7318031 and 15 more]; ACADSB [PMID 1047780, 2565344, 3035565, 7698750, 8276399, 8973539 and 9 more]; ACADS [PMID 1047780, 2565344, 3035565, 7698750, 8276399, 8973539 and 8 more]; ACADVL [PMID 1047780, 8973539, 9510849, 10407780, 11135616, 11356167 and 5 more]; ACOX3 [PMID 1047780, 7775433, 8973539, 10407780, 11135616, 11356167]; ECHS1 [PMID 1047780, 1121275, 1730577, 1912723, 7318031, 7649996 and 16 more]; GCDH [PMID 1047780, 8973539, 10407780, 11135616, 11356167].
- ACOX3 catalyses a step that precedes the step catalysed by ACAA2, ACADL, ACADM, ACADS, ACADSB, ACADVL, ACAT1, CPT1A, CPT1B, CPT1C, CPT2, GCDH, MECR; ACOX1 [PMID 1047780, 8973539, 10407780, 11135616, 11356167]; ACSL4 [PMID 1047780, 8973539, 9784915, 10407780, 10479480, 10675551 and 3 more]; ECHS1 [PMID 1121275].
- ACSL4 catalyses a step that precedes the step catalysed by ACAA2 [PMID 7649996, 7775433, 7923814, 8584017, 9469587, 9568246 and 13 more]; ACADL [PMID 1047780, 8973539, 9784915, 10407780, 10479480, 10675551 and 3 more]; ACADM [PMID 1047780, 2565344, 3035565, 8973539, 9784915, 9819701 and 6 more]; ACADVL [PMID 9510849, 9784915, 10479480, 10675551, 11707336, 20195903 and 1 more]; ACAT1 [PMID 676035, 8584017, 9784915, 10479480, 10675551, 11707336]; ACOX3 [PMID 1047780, 1679347, 7487879, 7649996, 8188243, 8973539 and 16 more]; CPT1A, CPT1B [PMID 44, 1988962, 3955080, 7551818, 7977144, 8214594 and 38 more]; CPT1C [PMID 44, 1988962, 3955080, 7551818, 7977144, 8214594 and 30 more]; CPT2 [PMID 44, 1528846, 1988962, 3955080, 7551818, 7977144 and 36 more].
- Each of ALDH3A1, ALDH3A2 catalyses a step that precedes the step catalysed by ADH1A, ADH1B, ADH1C, ADH4, ADH5, ADH6, ADH7.
- CPT1A catalyses a step that precedes the step catalysed by ACAA2 [PMID 18371312, 29425493]; ACADL, ACADM, ACADVL, ACOX3; ACAT1 [PMID 5725512, 17371050, 29425493]; ACSL4 [PMID 44, 1988962, 3955080, 7551818, 7977144, 8214594 and 42 more].
- CPT1B catalyses a step that precedes the step catalysed by ACAA2 [PMID 9344464, 18371312]; ACADL, ACADM, ACADVL, ACOX3; ACAT1 [PMID 5725512, 9344464, 17371050]; ACSL4 [PMID 44, 1988962, 3955080, 7551818, 7977144, 8214594 and 42 more].
- CPT1C catalyses a step that precedes the step catalysed by ACAA2 [PMID 18371312]; ACADL, ACADM, ACADVL, ACOX3; ACAT1 [PMID 5725512, 17371050]; ACSL4 [PMID 44, 1988962, 3955080, 7551818, 7977144, 8214594 and 31 more].
- CPT2 catalyses a step that precedes the step catalysed by ACAA2 [PMID 1528846, 7649996, 7775433, 7923814, 9469587, 9568246 and 10 more]; ACADL [PMID 8973539, 10407780, 11356167]; ACADM [PMID 1528846, 1988962, 2565344, 3035565, 9819701, 11274214 and 2 more]; ACADVL [PMID 1528846, 1540149, 1988962, 7711730, 9510849, 11274214 and 5 more]; ACAT1 [PMID 676035, 1528846, 5725512, 17371050]; ACOX3; ACSL4 [PMID 44, 1988962, 3955080, 7551818, 7977144, 8214594 and 35 more].
- ECHS1 catalyses a step that precedes the step catalysed by ACADL [PMID 1047780, 7775433, 7923814, 8973539, 9469587, 9568246 and 5 more]; ACADM [PMID 1047780, 2565344, 3035565, 7698750, 7923814, 8188708 and 15 more]; ACADSB [PMID 1047780, 2565344, 3035565, 7698750, 7923814, 8276399 and 12 more]; ACADS [PMID 2565344, 3035565, 7698750, 8188708, 8276399, 11580916 and 5 more]; ACADVL [PMID 8188708, 11580916, 20195903, 20490924]; ACOX1 [PMID 1047780, 7775433, 7923814, 8973539, 9568246, 9920399 and 3 more]; ACOX3; MECR [PMID 4452359, 6137188, 7567999, 7834997, 8962082, 11750882].
- GCDH catalyses a step that precedes the step catalysed by ACADM, ACADS, ACADSB, ACOX3.
- MECR catalyses a step that precedes the step catalysed by ACAA2, ECHS1 [PMID 4452359, 6137188, 7567999, 7834997, 8962082, 11750882]; ACADL, ACADM, ACADS, ACADSB, ACADVL, ACOX3, GCDH.
- (3Z,6Z)-dodecadienoyl-CoA is consumed under control of ECI2.
- trans-dec-2-enoyl-CoA is consumed under control of ACADL, ACADM, ACOX1, ACOX3; ECHS1 [PMID 13295248]; MECR [PMID 12654921, 18479707].
- acetoacetyl-CoA is consumed under control of EHHADH, HADH, HSD17B10, TUBA8.
- coenzyme A is consumed under control of ACAA2, ACAT1, ACSL4, CPT1A, CPT1B, CPT1C, CPT2.
- Each of acetyl-CoA, 3-oxohexanoyl-CoA is consumed under control of ACAA2, ACAT1.
- (S)-3-hydroxybutanoyl-CoA is consumed under control of EHHADH, HSD17B10, TUBA8; HADH [PMID 8687463, 10231530].
- trans-dodec-2-enoyl-CoA is consumed under control of ACADL, ACADM, ACOX1, ACOX3, ECHS1, MECR.
- butyryl-CoA is consumed under control of ACAA2, ACADM, ACADS, ACADSB, ACAT1, ACOX3.
- lauroyl-CoA is consumed under control of ACADL, ACADM, ACOX1, ACOX3, MECR.
- glutaryl-CoA is consumed under control of GCDH.
- palmitoyl-CoA is consumed under control of ACADL, ACADM, ACADVL, ACOX3, ACSL4, CPT1A, CPT1B, CPT1C, CPT2.
- myristoyl-CoA is consumed under control of ACADL [PMID 1540149, 13295225]; ACADM, ACADVL, ACOX1, ACOX3, MECR.
- Each of octanoyl-CoA, decanoyl-CoA is consumed under control of ACAA2, ACADL, ACOX1, ACOX3, MECR; ACADM [PMID 3597357, 13295225].
- Each of primary alcohol, aldehyde is consumed under control of ADH1A, ADH1B, ADH1C, ADH4, ADH5, ADH6, ADH7.
- hexadecanoic acid is consumed under control of ACSL4 [PMID 28193492].
- adenosine 5'-monophosphate is consumed under control of ACSL4 [PMID 9784915, 10479480, 10675551, 11060359, 11356164, 11707336 and 1 more].
- FAD is consumed under control of ACADL [PMID 1047780, 8973539, 9469587, 9819701, 10407780, 11135616 and 1 more]; ACADM [PMID 1047780, 1730577, 1912723, 2565344, 3035565, 7318031 and 14 more]; ACADSB [PMID 1047780, 2565344, 3035565, 7698750, 8276399, 8973539 and 8 more]; ACADS [PMID 2565344, 3035565, 7698750, 8276399, 12359132, 12359260 and 3 more]; ACADVL [PMID 9510849, 11427448, 11751554, 20195903, 20490924, 21281499]; ACOX1, ACOX3 [PMID 1047780, 8973539, 10407780, 11135616, 11356167]; GCDH, MECR.
- (R)-carnitine is consumed under control of CPT1A, CPT1C [PMID 44, 1988962, 3955080, 7551818, 7977144, 8214594 and 30 more]; CPT1B [PMID 44, 1988962, 3955080, 7551818, 7977144, 8214594 and 31 more]; CPT2 [PMID 44, 1528846, 1988962, 3955080, 7551818, 7977144 and 31 more].
- O-palmitoyl-L-carnitine is consumed under control of CPT1A, CPT1B, CPT1C; CPT2 [PMID 1528846, 1988962, 7711730].
- Each of (S)-3-hydroxypalmitoyl-CoA, (S)-3-hydroxytetradecanoyl-CoA, (S)-3-hydroxylauroyl-CoA, (S)-3-hydroxyhexanoyl-CoA, (S)-3-hydroxydecanoyl-CoA, (S)-3-hydroxyoctanoyl-CoA is consumed under control of ECHS1.
- trans-oct-2-enoyl-CoA is consumed under control of ACADL, ACADM, ACOX1, ACOX3, MECR; ECHS1 [PMID 13295248].
- hexanoyl-CoA is consumed under control of ACAA2, ACADL, ACADM, ACADS, ACADSB, ACOX3.
- trans-tetradec-2-enoyl-CoA is consumed under control of ACADL, ACADM, ACADVL, ACOX1, ACOX3, ECHS1, MECR.
- Each of 3-oxolauroyl-CoA, 3-oxooctanoyl-CoA, 3-oxodecanoyl-CoA is consumed under control of ACAA2.
- (2-trans,6-cis)-dodeca-2,6-dienoyl-CoA is consumed under control of ECI2 [PMID 10407780].
- trans-hex-2-enoyl-CoA is consumed under control of ACADL, ACADM, ACADS, ACADSB, ACOX3; ECHS1 [PMID 20195903, 20490924].
- (E)-hexadec-2-enoyl-CoA is consumed under control of ACADL, ACADM, ACADVL, ACOX3, ECHS1.
- fatty acid is consumed under control of ALDH3A1, ALDH3A2, CYP4A22.
- but-2-enoyl-CoA is consumed under control of ACADM, ACADS, ACADSB, ACOX3.
- (3Z,6Z)-dodecadienoyl-CoA is used to produce (2-trans,6-cis)-dodeca-2,6-dienoyl-CoA.
- trans-dec-2-enoyl-CoA is used to produce FAD; (S)-3-hydroxydecanoyl-CoA [PMID 13295248]; decanoyl-CoA [PMID 12654921, 18479707].
- acetoacetyl-CoA is used to produce (S)-3-hydroxybutanoyl-CoA.
- coenzyme A is used to produce (R)-carnitine, acetyl-CoA, adenosine 5'-monophosphate, butyryl-CoA, decanoyl-CoA, hexanoyl-CoA, octanoyl-CoA, palmitoyl-CoA.
- acetyl-CoA is used to produce 3-oxodecanoyl-CoA, 3-oxohexanoyl-CoA, 3-oxolauroyl-CoA, 3-oxooctanoyl-CoA, coenzyme A.
- (S)-3-hydroxybutanoyl-CoA is used to produce acetoacetyl-CoA.
- trans-dodec-2-enoyl-CoA is used to produce (S)-3-hydroxylauroyl-CoA, FAD, lauroyl-CoA.
- butyryl-CoA is used to produce 3-oxohexanoyl-CoA, but-2-enoyl-CoA, coenzyme A.
- Each of lauroyl-CoA, (S)-3-hydroxylauroyl-CoA is used to produce trans-dodec-2-enoyl-CoA.
- glutaryl-CoA is used to produce but-2-enoyl-CoA.
- palmitoyl-CoA is used to produce (E)-hexadec-2-enoyl-CoA, ATP, O-palmitoyl-L-carnitine, coenzyme A, hexadecanoic acid.
- myristoyl-CoA is used to produce trans-tetradec-2-enoyl-CoA [PMID 1540149, 13295225].
- octanoyl-CoA is used to produce 3-oxodecanoyl-CoA, coenzyme A; trans-oct-2-enoyl-CoA [PMID 3597357, 13295225].
- primary alcohol is used to produce aldehyde.
- hexadecanoic acid is used to produce palmitoyl-CoA; adenosine 5'-monophosphate [PMID 1531127, 8584017].
- adenosine 5'-monophosphate is used to produce ATP, coenzyme A, hexadecanoic acid.
- FAD is used to produce (E)-hexadec-2-enoyl-CoA, but-2-enoyl-CoA, trans-dec-2-enoyl-CoA, trans-dodec-2-enoyl-CoA, trans-hex-2-enoyl-CoA, trans-oct-2-enoyl-CoA, trans-tetradec-2-enoyl-CoA.
- (R)-carnitine is used to produce coenzyme A; O-palmitoyl-L-carnitine [PMID 1735445, 1988962, 2355017, 6361812, 7892212].
- aldehyde is used to produce primary alcohol.
- O-palmitoyl-L-carnitine is used to produce palmitoyl-CoA; (R)-carnitine [PMID 1528846, 1735445, 1988962, 2355017, 6361812, 7892212].
- (S)-3-hydroxypalmitoyl-CoA is used to produce (E)-hexadec-2-enoyl-CoA.
- (S)-3-hydroxytetradecanoyl-CoA is used to produce trans-tetradec-2-enoyl-CoA.
- trans-oct-2-enoyl-CoA is used to produce FAD, octanoyl-CoA; (S)-3-hydroxyoctanoyl-CoA [PMID 8012501, 8188243, 13295248].
- hexanoyl-CoA is used to produce 3-oxooctanoyl-CoA, coenzyme A; trans-hex-2-enoyl-CoA [PMID 1774065, 3597357, 6240978, 7876265, 12654921, 17603022].
- 3-oxohexanoyl-CoA is used to produce acetyl-CoA, butyryl-CoA.
- trans-tetradec-2-enoyl-CoA is used to produce FAD, myristoyl-CoA; (S)-3-hydroxytetradecanoyl-CoA [PMID 1550553].
- 3-oxolauroyl-CoA is used to produce acetyl-CoA; decanoyl-CoA [PMID 1550553].
- 3-oxooctanoyl-CoA is used to produce acetyl-CoA; hexanoyl-CoA [PMID 1121274, 1679347, 3194209, 6378901, 8241273].
- (S)-3-hydroxyhexanoyl-CoA is used to produce trans-hex-2-enoyl-CoA.
- (S)-3-hydroxydecanoyl-CoA is used to produce trans-dec-2-enoyl-CoA.
- (2-trans,6-cis)-dodeca-2,6-dienoyl-CoA is used to produce (3Z,6Z)-dodecadienoyl-CoA.
- decanoyl-CoA is used to produce trans-dec-2-enoyl-CoA [PMID 3597357, 13295225]; 3-oxolauroyl-CoA, coenzyme A.
- 3-oxodecanoyl-CoA is used to produce acetyl-CoA; octanoyl-CoA [PMID 1550553].
- (S)-3-hydroxyoctanoyl-CoA is used to produce trans-oct-2-enoyl-CoA.
- trans-hex-2-enoyl-CoA is used to produce FAD; hexanoyl-CoA [PMID 12654921]; (S)-3-hydroxyhexanoyl-CoA [PMID 8012501, 8188243].
- (E)-hexadec-2-enoyl-CoA is used to produce (S)-3-hydroxypalmitoyl-CoA, FAD, palmitoyl-CoA.
- fatty acid is used to produce aldehyde, omega-hydroxy fatty acid.
- but-2-enoyl-CoA is used to produce FAD, butyryl-CoA.
- ACAA2 controls production of 3-oxodecanoyl-CoA, 3-oxohexanoyl-CoA, 3-oxolauroyl-CoA, 3-oxooctanoyl-CoA, acetyl-CoA, butyryl-CoA, coenzyme A, decanoyl-CoA, hexanoyl-CoA, octanoyl-CoA.
- ACADL controls production of (E)-hexadec-2-enoyl-CoA, decanoyl-CoA, hexanoyl-CoA, lauroyl-CoA, myristoyl-CoA, octanoyl-CoA, palmitoyl-CoA, trans-dec-2-enoyl-CoA, trans-dodec-2-enoyl-CoA, trans-hex-2-enoyl-CoA, trans-oct-2-enoyl-CoA; FAD [PMID 1047780, 8973539, 9469587, 9819701, 10407780, 11135616 and 1 more]; trans-tetradec-2-enoyl-CoA [PMID 1540149, 13295225].
- ACADM controls production of trans-dec-2-enoyl-CoA, trans-oct-2-enoyl-CoA [PMID 3597357, 13295225]; (E)-hexadec-2-enoyl-CoA, but-2-enoyl-CoA, butyryl-CoA, decanoyl-CoA, hexanoyl-CoA, lauroyl-CoA, myristoyl-CoA, octanoyl-CoA, palmitoyl-CoA, trans-dodec-2-enoyl-CoA, trans-hex-2-enoyl-CoA, trans-tetradec-2-enoyl-CoA; FAD [PMID 1047780, 8973539, 9469587, 9819701, 10407780, 11135616].
- ACADS controls production of FAD, but-2-enoyl-CoA, butyryl-CoA, hexanoyl-CoA, trans-hex-2-enoyl-CoA.
- ACADSB controls production of but-2-enoyl-CoA, butyryl-CoA, hexanoyl-CoA, trans-hex-2-enoyl-CoA; FAD [PMID 1047780, 8973539, 9469587, 9819701, 10407780, 11135616].
- ACADVL controls production of (E)-hexadec-2-enoyl-CoA, FAD, myristoyl-CoA, palmitoyl-CoA, trans-tetradec-2-enoyl-CoA.
- ACAT1 controls production of 3-oxohexanoyl-CoA, acetyl-CoA, butyryl-CoA, coenzyme A.
- ACOX1 controls production of decanoyl-CoA, lauroyl-CoA, myristoyl-CoA, octanoyl-CoA, trans-dec-2-enoyl-CoA, trans-dodec-2-enoyl-CoA, trans-oct-2-enoyl-CoA, trans-tetradec-2-enoyl-CoA; FAD [PMID 1047780, 8973539, 10407780, 11135616, 11356167].
- ACOX3 controls production of (E)-hexadec-2-enoyl-CoA, but-2-enoyl-CoA, butyryl-CoA, decanoyl-CoA, hexanoyl-CoA, lauroyl-CoA, myristoyl-CoA, octanoyl-CoA, palmitoyl-CoA, trans-dec-2-enoyl-CoA, trans-dodec-2-enoyl-CoA, trans-hex-2-enoyl-CoA, trans-oct-2-enoyl-CoA, trans-tetradec-2-enoyl-CoA; FAD [PMID 1047780, 8973539, 10407780, 11135616, 11356167].
- ACSL4 controls production of coenzyme A, hexadecanoic acid, palmitoyl-CoA; adenosine 5'-monophosphate [PMID 9784915, 10479480, 10675551, 11060359, 11356164, 11707336 and 1 more].
- Each of ADH1A, ADH1B, ADH1C, ADH4, ADH5, ADH6, ADH7 controls production of aldehyde, primary alcohol.
- Each of ALDH3A1, ALDH3A2 controls production of aldehyde.
- Each of CPT1A, CPT1B controls production of coenzyme A, palmitoyl-CoA; (R)-carnitine [PMID 44, 3955080, 7551818, 7977144, 8214594, 8491807 and 29 more]; O-palmitoyl-L-carnitine [PMID 1988962, 9344464, 9691089, 11356169, 11790793, 14517221 and 2 more].
- CPT1C controls production of coenzyme A, palmitoyl-CoA; (R)-carnitine [PMID 44, 3955080, 7551818, 7977144, 8214594, 8491807 and 28 more]; O-palmitoyl-L-carnitine [PMID 1988962].
- CPT2 controls production of coenzyme A, palmitoyl-CoA; (R)-carnitine [PMID 44, 1528846, 1988962, 3955080, 7551818, 7977144 and 31 more]; O-palmitoyl-L-carnitine [PMID 1528846, 1988962].
- CYP4A22 controls production of omega-hydroxy fatty acid.
- ECHS1 controls production of (E)-hexadec-2-enoyl-CoA, (S)-3-hydroxypalmitoyl-CoA, (S)-3-hydroxytetradecanoyl-CoA, trans-dec-2-enoyl-CoA, trans-dodec-2-enoyl-CoA, trans-hex-2-enoyl-CoA, trans-oct-2-enoyl-CoA, trans-tetradec-2-enoyl-CoA; (S)-3-hydroxylauroyl-CoA [PMID 1730577, 13295248]; (S)-3-hydroxyhexanoyl-CoA, (S)-3-hydroxyoctanoyl-CoA [PMID 13295248]; (S)-3-hydroxydecanoyl-CoA [PMID 1730577, 1912723, 7318031, 13295248].
- ECI2 controls production of (3Z,6Z)-dodecadienoyl-CoA; (2-trans,6-cis)-dodeca-2,6-dienoyl-CoA [PMID 2303409, 10407780, 10419495].
- Each of EHHADH, HADH, HSD17B10, TUBA8 controls production of (S)-3-hydroxybutanoyl-CoA, acetoacetyl-CoA.
- GCDH controls production of but-2-enoyl-CoA.
- MECR controls production of FAD, lauroyl-CoA, myristoyl-CoA, octanoyl-CoA, trans-dec-2-enoyl-CoA, trans-dodec-2-enoyl-CoA, trans-oct-2-enoyl-CoA, trans-tetradec-2-enoyl-CoA; decanoyl-CoA [PMID 12654921, 18479707].
- coenzyme A reacts with 3-oxodecanoyl-CoA, 3-oxohexanoyl-CoA, 3-oxolauroyl-CoA, 3-oxooctanoyl-CoA, O-palmitoyl-L-carnitine, hexadecanoic acid.
- acetyl-CoA reacts with butyryl-CoA, decanoyl-CoA, hexanoyl-CoA, octanoyl-CoA.
- Each of butyryl-CoA, lauroyl-CoA, glutaryl-CoA, myristoyl-CoA, octanoyl-CoA reacts with FAD.
- palmitoyl-CoA reacts with (R)-carnitine, FAD, adenosine 5'-monophosphate, diphosphoric acid.
- adenosine 5'-monophosphate reacts with diphosphoric acid.
- FAD reacts with decanoyl-CoA, hexanoyl-CoA.

Genes (32): ACAA2, ACADL, ACADM, ACADS, ACADSB, ACADVL, ACAT1, ACOX1, ACOX3, ACSL4, ADH1A, ADH1B, ADH1C, ADH4, ADH5, ADH6, ADH7, ALDH3A1, ALDH3A2, CPT1A, CPT1B, CPT1C, CPT2, CYP4A22, ECHS1, ECI2, EHHADH, GCDH, HADH, HSD17B10, MECR, TUBA8
Small molecules (42): (2-trans,6-cis)-dodeca-2,6-dienoyl-CoA; (3Z,6Z)-dodecadienoyl-CoA; (E)-hexadec-2-enoyl-CoA; (R)-carnitine; (S)-3-hydroxybutanoyl-CoA; (S)-3-hydroxydecanoyl-CoA; (S)-3-hydroxyhexanoyl-CoA; (S)-3-hydroxylauroyl-CoA; (S)-3-hydroxyoctanoyl-CoA; (S)-3-hydroxypalmitoyl-CoA; (S)-3-hydroxytetradecanoyl-CoA; 3-oxodecanoyl-CoA; 3-oxohexanoyl-CoA; 3-oxolauroyl-CoA; 3-oxooctanoyl-CoA; ATP; FAD; O-palmitoyl-L-carnitine; acetoacetyl-CoA; acetyl-CoA; adenosine 5'-monophosphate; aldehyde; but-2-enoyl-CoA; butyryl-CoA; coenzyme A; decanoyl-CoA; diphosphoric acid; fatty acid; glutaryl-CoA; hexadecanoic acid; hexanoyl-CoA; lauroyl-CoA; myristoyl-CoA; octanoyl-CoA; omega-hydroxy fatty acid; palmitoyl-CoA; primary alcohol; trans-dec-2-enoyl-CoA; trans-dodec-2-enoyl-CoA; trans-hex-2-enoyl-CoA; trans-oct-2-enoyl-CoA; trans-tetradec-2-enoyl-CoA